G00002 (cpd29932) in ModelSEED biochemistry

Formed in:
- UDP-N-acetylglucosamine + N-Acetyl-D-glucosaminyldiphosphodolichol <=> UDP + G00002 (rxn31711, EC 2.4.1.141)
Consumed in:
- GDP-mannose + G00002 <=> GDP + (GlcNAc)2(Man)1(PP-Dol)1 (rxn31712, EC 2.4.1.142)